Organism: Limnanthes douglasii (Douglas' meadowfoam)

Member: Icosanoyl-CoA 5-desaturase, UniProt Q9FV68, EC 1.14.19.10
  eicosanoyl-CoA + 2 Fe(II)-[cytochrome b5] + O2 + 2 H(+) = (5Z)-eicosenoyl-CoA + 2 Fe(III)-[cytochrome b5] + 2 H2O [RHEA:45464] PMID:10982439
  Cofactors: Fe(2+)
  Location: Membrane; Multi-pass membrane protein
  Function: Desaturase involved in the biosynthesis of (5Z)-icos-5-enoate, an unusual monounsaturated fatty acid that makes up to 60% of the total fatty acids in Limnanthes sp. seed oil. Only acts on saturated fatty acids.
  Evidence for the pathway: experimental (PMID:10982439)

Pathway: monounsaturated fatty acid biosynthesis (lipid metabolism) in Limnanthes douglasii (Douglas' meadowfoam).
